# Voltage dependent anion channels
Organism: Homo sapiens
Source: HGNC, mainclass

Members (3):
- VDAC1, VDAC2, VDAC3